Biomarkers in FLT3 AML
Role of Biomarkers in FLT3 AML. Nitika, et al. Cancers (Basel). 2022 Mar;14(5):1164. PMC8909069, F3

FLT3 signaling pathway. FL binds to the FLT3 receptor and induces receptor dimerization and conformational changes. FLT3 autophosphorylation activates intracellular signaling cascades including RAS/RAF/MAPK PI3K/AKT/mTOR and JAK/STAT. These pathways control cell proliferation, survival, and apoptosis. These different proteins can be used as predictive, prognostic, and pharmacodynamic biomarkers.

Text mining of the figure suggests these Homo sapiens genes: GRB2, VV, STAT5A, MTOR
